# Benzene degradation, benzene => catechol
KEGG module M00548
Class: Pathway modules > Xenobiotics biodegradation > Aromatics degradation

Reaction steps:
(1) Benzene => Phenol. Benzene + Oxygen + NADH + H+ <=> Phenol + NAD+ + H2O (R10042, EC 1.14.13.244); catalysed by phenol/toluene 2-monooxygenase (NADH) P3/A3 (dmpN, poxD, K16242), phenol/toluene 2-monooxygenase (NADH) P1/A1 (dmpL, poxB, K16243), phenol/toluene 2-monooxygenase (NADH) P2/A2 (dmpM, poxC, K16244), phenol/toluene 2-monooxygenase (NADH) P4/A4 (dmpO, poxE, K16245), phenol/toluene 2-monooxygenase (NADH) P5/A5 (dmpP, poxF, K16246), phenol/toluene 2-monooxygenase (NADH) P0/A0 (dmpK, poxA, K16249).
(2) Phenol => Catechol. Phenol + Oxygen + NADH + H+ <=> Catechol + NAD+ + H2O (R10043, EC 1.14.13.244); catalysed by phenol/toluene 2-monooxygenase (NADH) P3/A3 (dmpN, poxD, K16242), phenol/toluene 2-monooxygenase (NADH) P1/A1 (dmpL, poxB, K16243), phenol/toluene 2-monooxygenase (NADH) P2/A2 (dmpM, poxC, K16244), phenol/toluene 2-monooxygenase (NADH) P4/A4 (dmpO, poxE, K16245), phenol/toluene 2-monooxygenase (NADH) P5/A5 (dmpP, poxF, K16246), phenol/toluene 2-monooxygenase (NADH) P0/A0 (dmpK, poxA, K16249).

Required orthologs, block by block:
(1) complex of phenol/toluene 2-monooxygenase (NADH) P0/A0 (dmpK, poxA, K16249) + phenol/toluene 2-monooxygenase (NADH) P1/A1 (dmpL, poxB, K16243) + phenol/toluene 2-monooxygenase (NADH) P2/A2 (dmpM, poxC, K16244) + phenol/toluene 2-monooxygenase (NADH) P3/A3 (dmpN, poxD, K16242) + phenol/toluene 2-monooxygenase (NADH) P4/A4 (dmpO, poxE, K16245) + phenol/toluene 2-monooxygenase (NADH) P5/A5 (dmpP, poxF, K16246)

Logical definition:
K16249+K16243+K16244+K16242+K16245+K16246

Pathways:
Chlorocyclohexane and chlorobenzene degradation (map00361)
Benzoate degradation (map00362)
Metabolic pathways (map01100)
Microbial metabolism in diverse environments (map01120)
Degradation of aromatic compounds (map01220)

Reaction modules:
RM006  Dihydroxylation of aromatic ring, type 2 (two monooxygenase reactions)
